L-erythrulose-1-phosphate isomerase
EC 5.3.1.33
Class: Isomerases > Intramolecular oxidoreductases > Interconverting aldoses and ketoses, and related compounds
Systematic name: L-erythrulose-1-phosphate isomerase
Also called: eryH (gene name)

Reaction
L-erythrulose 1-phosphate = D-erythrulose 4-phosphate

Reactions in KEGG
Erythrulose 1-phosphate <=> D-Erythrulose 4-phosphate (R11332)

Substrates
L-erythrulose 1-phosphate

Products
D-erythrulose 4-phosphate

Comment
The enzyme, characterized from the pathogenic bacterium Brucella abortus, which causes brucellosis in livestock, participates in erythritol catabolism.

Orthologs
L-erythrulose 1-phosphate isomerase (eryH, lerI, K21910)

History
EC 5.3.1.33 created 2016

References
Barbier T et al. Erythritol feeds the pentose phosphate pathway via three new isomerases leading to D-erythrose-4-phosphate in Brucella. Proc Natl Acad Sci U S A 111:17815-20 (2014) PMID:25453104
